Pathway figure: Unfolded protein response (UPR)
Paper: Endoplasmic Reticulum Stress and Unfolded Protein Response Pathways: Potential for Treating Age-related Retinal Degeneration. Mohammad Haeri, et al. J Ophthalmic Vis Res. 2012 Jan;7(1):45-59. PMC3381108, Figure 2
Possible Homo sapiens genes, matched automatically to the figure's text: CASP3, BAX, TRAF2, ATF6, EIF2A, XBP1, ATF4

Caption: Unfolded protein response (UPR). The ER stress response is mediated by three receptors located in the ER membrane. The IRE1 pathway is activated by the release of BiP from IRE1 which is followed by dimerization and autophosphorylation of its cytoplasmic domain. The activated IRE1 receptor triggers its intrinsic RNase activity, which splices out a 26-nucleotide intron from XBP1 mRNA and creates a translational frameshift leading to production of an active transcription factor, XBP1. XBP1 activates the transcription of ERAD-related proteins (red-dotted area). Chronic activation of IRE1 leads to recruitment of TRAF2 followed by activation of ASK1, p38 and JNK. Activated JNK translocates to the mitochondrial membrane and promotes phosphorylation of Bim, which is associated with Bax-dependent release of cytochrome c and activation of the caspase cascade. The PERK pathway is activated by the release of BiP generating a dimerized-phosphorylated PERK enzyme which reduces the activity of the eIF2α by phosphorylation of its α-subunit. Although the phosphorylation of eIF2α generally attenuates protein synthesis/translation, it promotes the translation of ATF4 upon ER stress. ATF4 activates the transcription of chaperones, ERAD machinery and ER-stress-induced pro-apoptotic factors, such as CHOP and GADD34 and ATF3 (green-dotted area). In the ATF6 pathway, the release of BiP from the ATF6 receptor frees the receptor to be transported to the Golgi. Once in the Golgi, the cytosolic domain is cleaved by S1P and S2P, releasing a bZIP transcription factor, ATF6. ATF6 translocates to the nucleus where it activates the transcription of BiP, XBP1, CHOP and P58IPK (blue-dotted area).
